Organism: Alteromonas mediterranea (strain DSM 17117 / CIP 110805 / LMG 28347 / Deep ecotype)

Member: Phosphomethylpyrimidine synthase, gene thiC (MADE_1000720), UniProt B4S2W4, EC 4.1.99.17
  5-amino-1-(5-phospho-beta-D-ribosyl)imidazole + S-adenosyl-L-methionine = 4-amino-2-methyl-5-(phosphooxymethyl)pyrimidine + CO + 5'-deoxyadenosine + formate + L-methionine + 3 H(+) [RHEA:24840]
  Cofactors: [4Fe-4S] cluster
  Evidence for the pathway: by sequence model
Member: Thiazole synthase, gene thiG (MADE_1000700), UniProt B4S2W0, EC 2.8.1.10
  [ThiS sulfur-carrier protein]-C-terminal-Gly-aminoethanethioate + 2-iminoacetate + 1-deoxy-D-xylulose 5-phosphate = [ThiS sulfur-carrier protein]-C-terminal Gly-Gly + 2-[(2R,5Z)-2-carboxy-4-methylthiazol-5(2H)-ylidene]ethyl phosphate + 2 H2O + H(+) [RHEA:26297]
  Location: Cytoplasm
  Evidence for the pathway: by sequence model

Pathway: thiamine diphosphate biosynthesis (cofactor biosynthesis) in Alteromonas mediterranea (strain DSM 17117 / CIP 110805 / LMG 28347 / Deep ecotype).
